Pathway figure: Annexin A2 pathway in pancreatic cancer invasion and metastasis
Paper: Annexin A2 is a new antigenic target for pancreatic cancer immunotherapy. Lei Zheng, et al. Oncoimmunology. 2012 Jan 1;1(1):112-114. PMC3376961, F1
Automatic matches of the figure's words to Homo sapiens gene names (unchecked): ANXA2, RHO, CDH1
